N-acetylglycylclavaminate (cpd47606) in ModelSEED biochemistry

formula C12H14N3O6, charge -1, mass 296.259; SMILES CC(=O)NCC(=O)NC/C=C1\O[C@H]2CC(=O)N2[C@@H]1C(=O)[O-]; InChIKey RUKMBQSGIYZXKY-DNCWWPBJSA-M

Synonyms: N-acetylglycylclavaminic acid

MetaCyc CPD-24203

Formed in:
- Acetyl-CoA + N-glycylclavaminate <=> CoA + H+ + N-acetylglycylclavaminate (rxn57352)
- (3R,5R)-clavaldehyde => N-acetylglycylclavaminate (rxn59465)